MNXR194451: reaction in the MetaNetX namespace

Reaction: 2 reduced [adrenodoxin] + all-trans-retinol + O2 = 2 oxidized [adrenodoxin] + all-trans-3-hydroxyretinol + H2O
Not balanced or not checked.
Compounds:
- reduced [adrenodoxin] (MNXM1091352; rheaG:9998)
- all-trans-retinol (MNXM1363773; chebi:17336), C20H30O, charge 0, SMILES CC1=C(/C=C/C(C)=C/C=C/C(C)=C/CO)C(C)(C)CCC1
- O2 (MNXM735438; chebi:15379), O2, charge 0, SMILES O=O
- oxidized [adrenodoxin] (MNXM1091353; rheaG:9999)
- all-trans-3-hydroxyretinol (MNXM1119528; chebi:156530), C20H30O2, charge 0, SMILES CC1=C(/C=C/C(C)=C/C=C/C(C)=C/CO)C(C)(C)CC(O)C1
- H2O (WATER; mnx:WATER), H2O, charge 0, SMILES [H]O[H]

The same reaction in each source database:
- Rhea 65520: all-trans-retinol + 2 reduced [adrenodoxin] + O2 + 2 H(+) = all-trans-3-hydroxyretinol + 2 oxidized [adrenodoxin] + H2O
